Pathway figure: Signaling pathways and targets of saponins against neuroinflammation in AD
Paper: Therapeutic Candidates for Alzheimer’s Disease: Saponins. Ruifeng Zhang, et al. Int J Mol Sci. 2023 Jul;24(13). PMC10341681, F4
Possible Homo sapiens genes, matched automatically to the figure's text: NOX4, SOX8, CTNNB1, CDK2

Caption: The signaling pathways and targets of saponins against neuroinflammation in AD. (1). Theasaponin E1, CK, PGS, and AS-IV, regulate targets of NF-κB signaling pathway; (2). Dioscin, regulates targets of RAGE/NOX4 signaling pathway; (3). Platycodigenin, regulates targets of MAPK and NF-κB signaling pathways; (4). Ginsenoside Rg5, regulates targets of MAPK and PI3K/Akt signaling pathways; (5). PLD, regulates targets of TLR4/NF-κB signaling pathway; (6). NTR2, regulates targets of miR-27a/SOX8/β-catenin signaling pathways; (7). BF, AS-IV, Ginsenoside Rg1, Timosaponin BII, ginsenoside Rb1, and PF11, regulate various inflammatory factors, such as IL-16, IL-1β, etc.; (8). Ginsenosides Rd and hyo, enhance the expression of many anti-inflammatory factors, such as IL-10 and Hsp70, in addition to reducing inflammatory factors. The above saponins suppress neuroinflammation in AD through regulating targets of these signaling pathways
